# Flunisolide
KEGG compound C07005
Also called: Flunisolide anhydrous

Properties
* Formula: C24H31FO6
* Exact mass: 434.2105
* Mol weight: 434.50

Classification
* Anatomical Therapeutic Chemical (ATC) classification > R RESPIRATORY SYSTEM > R01 NASAL PREPARATIONS > R01A DECONGESTANTS AND OTHER NASAL PREPARATIONS FOR TOPICAL USE > R01AD Corticosteroids > R01AD04 Flunisolide
* Anatomical Therapeutic Chemical (ATC) classification > R RESPIRATORY SYSTEM > R03 DRUGS FOR OBSTRUCTIVE AIRWAY DISEASES > R03B OTHER DRUGS FOR OBSTRUCTIVE AIRWAY DISEASES, INHALANTS > R03BA Glucocorticoids > R03BA03 Flunisolide
* Drug groups > Anti-inflammatory > DG01955  Corticosteroid > DG02068  Glucocorticoid > DG01040  Flunisolide
* Drug groups > Metabolizing enzyme substrate > DG01633  CYP3A/CYP3A4 substrate > DG02913  CYP3A4 substrate > DG01040  Flunisolide

Comment
* ATC code: R01AD04 R03BA03
* Drug group: DG01040

Cross-references
* CAS: 3385-03-3
* PubChem: 9218
* ChEBI: 5106
* J-GLOBAL: J3.402I
